Reaction: Fatty-Acid-Chylomicron-Pool [side 1] = Fatty-Acid-Chylomicron-Pool [side 2]
Mass and charge balanced. Transport between compartments.

The same reaction in each source database:
- BiGG: Fatty-Acid-Chylomicron-Pool [model boundary] = Fatty-Acid-Chylomicron-Pool [extracellular]

Names: EX M01807

Source identifiers: BiGG EX_M01807_e
MetaNetX MNXR156612
